Regulon: Zur regulon
Species: Loktanella vestfoldensis SKA53
Database: RegPrecise 3
Biological process: Zinc homeostasis
Effector: Zinc ion, (Zn2+)
Regulator family: FUR
Regulator locus tag: SKA53_01416
Regulog: Zur - Rhodobacterales
Regulator type: Transcription factor
Regulation mode: repressor
Size: 4 genes in 2 operons
Method: comparative genomics reconstruction; positions are relative to the first gene's start codon

Regulated operons:
- zur-znuC-znuB. Site: GATATGTTATATCATAACAAGGC at -29 (score 6). Genes: zur (SKA53_01416): Zinc uptake regulation protein Zur; znuC (SKA53_01421): Zinc ABC transporter, ATP-binding protein ZnuC; znuB (SKA53_01426): Zinc ABC transporter, inner membrane permease protein ZnuB.
- znuA. Site: GCCTTGTTATGATATAACATATC at -63 (score 5.7). Genes: znuA (SKA53_01411): Zinc ABC transporter, periplasmic-binding protein ZnuA.
